Src: innate immunity interactions
Curated in InnateDB. Organism: Mus musculus.

- Adrb3 interacts with Src (physical association). coimmunoprecipitation, fibroblast, embryonic fibroblast cell line, PMID 11013230
- Complex of 10 interactors (physical association; Tlr4 dna). anti bait coimmunoprecipitation, macrophage, ascites, PMID 21911421
- Complex of 291 interactors (physical association; G3bp1 rna, Mug1 rna, Sepsecs rna, Kif24 rna, Rtn3 rna, Tmem210 rna, Bpifb5 rna, Bcas1 rna, Mamld1 rna, 4933411K16Rik rna, Mfge8 rna, Tead3 rna, Cope rna, P4htm rna, Dnttip1 rna, Rab11fip2 rna, Dnajc10 rna, Src rna, Fbxo28 rna, Fstl4 rna, Mrpl15 rna, Zc3h10 rna, Mob3b rna, Mt4 rna, Bdkrb1 rna, Hmox1 rna, 6030452D12Rik rna, Ubr3 rna, Ikbke rna, Ctnna1 rna, Dcaf7 rna, Kndc1 rna, Camk1g rna, Dcaf5 rna, Hira rna, Ranbp2 rna, Kpnb1 rna, Mink1 rna, BC025446 rna, 1700019G17Rik rna, Ddx17 rna, Taar9 rna, Pgf rna, Mapk8ip2 rna, Rps2 rna, Slc25a4 rna, Chid1 rna, Slc25a1 rna, Pycrl rna, Tmprss3 rna, Gm6460 rna, Draxin rna, Tnxb rna, Fus rna, Rangap1 rna, Stk17b rna, Gtpbp6 rna, Fgfr4 rna, Miox rna, 2310061C15Rik rna, Tnrc6c rna, Nlrc5 rna, Epn1 rna, Dlst rna, Neu1 rna, Asb13 rna, Rere rna, Luc7l2 rna, Srsf1 rna, Ccnc rna, Ebf4 rna, Chd4 rna, Mknk2 rna, Hadh rna, Scarf2 rna, 2310036O22Rik rna, Acsf2 rna, Cxcr4 rna, Ddi2 rna, Mtch2 rna, Zfp692 rna, Ifngr2 rna, March6 rna, Rundc3a rna, Snhg3 rna, Kpna2 rna, Sox15 rna, BC005537 rna, Hdac10 rna, Pcsk7 rna, Npm3 rna, Pfkl rna, Gabarap rna, Serpina10 rna, Ddx51 rna, Sdk2 rna, Csnk1g2 rna, Pi4ka rna, Rnf115 rna, Sumo3 rna, Gnpat rna, Masp2 rna, Tbrg4 rna, Vamp2 rna, Sdf2l1 rna, Alg9 rna, Cth rna, Parvg rna, Tssk5 rna, Sh3rf1 rna, Zranb2 rna, Sec24c rna, Recql5 rna, Psmd6 rna, Parl rna, Rsl24d1 rna, Rnf5 rna, Mdn1 rna, Rab4b rna, Rexo1 rna, Thumpd3 rna, Atp13a2 rna, Pou2af1 rna, Timm23 rna, Chd3 rna, Tmbim6 rna, Ifrd2 rna, Srsf5 rna, Gnas rna, Smg5 rna, Hnrnpab rna, Mal rna, Pex19 rna, Srpr rna, Rnf4 rna, Olfr1163 rna, Traf2 rna, Bap1 rna, Aspa rna, Shisa5 rna, Acaca rna, Ddx50 rna, Olfr684 rna, Rbx1 rna, Coq6 rna, Dtnb rna, Eif4g1 rna, Morc2a rna, Opn5 rna, Anapc2 rna, Lrrc33 rna, Rabggtb rna, Pdia6 rna, Tcf3 rna, Glt8d1 rna, Wdr61 rna, Inhbb rna, Adnp2 rna, Ilf3 rna, Ubp1 rna, Ranbp3 rna, R3hdm1 rna, Mcm7 rna, Xrn2 rna, Hiat1 rna, Mcm4 rna, Pa2g4 rna, P2rx4 rna, Dand5 rna, Slc29a1 rna, Elovl1 rna, Ccna2 rna, Rbm38 rna, Dtymk rna, Appbp2 rna, ORF61 rna, Mef2d rna, Mkrn1 rna, Tkt rna, Ddx49 rna, Dgkz rna, Amy1 rna, Nat10 rna, Ankzf1 rna, Cabin1 rna, Ptp4a2 rna, Lactb2 rna, Pml rna, Imp3 rna, Polr2d rna, Bst2 rna, Emd rna, 2010204K13Rik rna, D4Wsu53e rna, Lrrc71 rna, Rcl1 rna, Arhgap23 rna, Ahcy rna, Bhlhe40 rna, Cyb5r1 rna, Bag3 rna, Ivns1abp rna, Lphn1 rna, Ak2 rna, Spcs3 rna, Tug1 rna, Nedd8 rna, B4galt1 rna, Pitpnm2 rna, 2410001C21Rik rna, Actc1 rna, Rasal1 rna, Rnf123 rna, TDPOZ1 rna, 1300001I01Rik rna, Xrcc6bp1 rna, Rer1 rna, Cyb5b rna, Pcnp rna, Stmn1 rna, Nup62 rna, Gna11 rna, Ncapd2 rna, Dpp7 rna, Vipas39 rna, Arfgap1 rna, Cd72 rna, Mll2 rna, Klhdc2 rna, Mll3 rna, Rmnd1 rna, 2810008D09Rik rna, Wdr77 rna, Slc35c2 rna, Tlk2 rna, Pdcd6 rna, Irf3 rna, Rgl2 rna, Rrnad1 rna, Clk1 rna, BC005624 rna, Zcchc17 rna, Fermt3 rna, Dync1li1 rna, Ing4 rna, Ace rna, Mettl22 rna, Tef rna, Dnaja3 rna, Pafah1b3 rna, Pdcd11 rna, Atp2a1 rna, Sall1 rna, Ctsa rna, Atg4d rna, Rbm6 rna, Slc25a12 rna, Psmb7 rna, Dctn2 rna, Ino80 rna, Chtop rna, Fbxl3 rna, Bmi1 rna, Csnk1d rna, Arl1 rna, Clcn4-2 rna, Tuba3a rna, Oxct1 rna, Trim25 rna, Tbc1d23 rna, Pnp rna, Mbtd1 rna, Trim11 rna, Akt3 rna, Kif1c rna, Prpsap1 rna, Smap2 rna, Larp1 rna, Olfr456 rna, Supt4h1 rna, Spata2 rna, Uhrf1bp1l rna, Sae1 rna). rna immunoprecipitation, B cell, spleen, PMID 23553835
- Complex of 3 interactors (physical association). anti tag coimmunoprecipitation, kidney cell line, PMID 15707590
- Complex of 3 interactors (physical association). coimmunoprecipitation, macrophage, bone marrow, PMID 17353363
- Complex of 5 interactors (physical association). anti bait coimmunoprecipitation, macrophage, ascites, PMID 21911421
- Complex of 5 interactors (physical association). pull down, macrophage, ascites, PMID 21911421
- Complex of 5 interactors (physical association; Vav1 dna). anti bait coimmunoprecipitation, macrophage, ascites, PMID 20439986
- Complex of 6 interactors (physical association; Src rna). coimmunoprecipitation, keratinocyte, PMID 22529101
- Complex of 8 interactors (physical association; Tlr9 dna). anti bait coimmunoprecipitation, macrophage, ascites, PMID 21911421
- Ddx58 interacts with Src (physical association; Src rna). rna immunoprecipitation, B cell, spleen, PMID 23553835
- NFKBIA physically interacts with Src (physical interaction; Src as enzyme, NFKBIA as enzyme target). in-gel kinase assay, fibroblast, embryonic fibroblast cell line, PMID 12429743
- SH3KBP1 interacts with Src (physical association). pull down, PMID 17985933; pull down, kidney cell line, PMID 15707590
- Src interacts with Krt17 (physical association; Src rna). coimmunoprecipitation, ear, PMID 22529101
- Src interacts with Krt6a (physical association; Src rna). coimmunoprecipitation, keratinocyte, PMID 22529101
- Src physically interacts with Itgb3 (physical interaction). coimmunoprecipitation, macrophage, bone marrow, PMID 17353363
- Src physically interacts with Stat3 (physical interaction). coimmunoprecipitation, lymphocyte, bone marrow cell line, PMID 9154828; coimmunoprecipitation, hematopoietic cell line, PMID 9582023
- Stub1 interacts with Src (physical association). anti tag coimmunoprecipitation, PMID 21911421
- Stub1 physically interacts with Src (physical interaction). pull down, PMID 21911421
- Syk physically interacts with Src (physical interaction). coimmunoprecipitation, macrophage, bone marrow, PMID 17353363
- Traf6 physically interacts with Src (physical interaction). anti tag coimmunoprecipitation, glioblast, glioblastoma cell line, PMID 12631284